PLN gain-of-function mutation
KEGG variant 5350v2, Homo sapiens
Type: Gain of function
Gene: PLN  phospholamban

Variations:
mutations; OmimVar: 172405

Networks:
Calcium signaling (nt06528)

Diseases:
Hypertrophic cardiomyopathy (H00292)

References:
Minamisawa S et al. Mutation of the phospholamban promoter associated with hypertrophic cardiomyopathy. Biochem Biophys Res Commun 304:1-4 (2003) PMID:12705874
